Organism: Homo sapiens

Receptors in cell-cell communication lists:
NCR2 (Natural cytotoxicity triggering receptor 2): listed by ConnectomeDB2025, ICELLNET v2, LIANA consensus, connectomeDB2020; secreted ligand; PMID 23958951

Ligand: KMT2E
Protein name: Histone reader KMT2E